# Ribosomal large subunit pseudouridine synthase B (rluB, b1269, UniProt P37765); also called rRNA pseudouridylate synthase B, rRNA-uridine isomerase B

Organism: Escherichia coli K-12 MG1655
EC: 5.4.99.22
Location: Cytoplasmic
General function: Translation, ribosomal structure and biogenesis
Specific function: Responsible for synthesis of pseudouridine from uracil- 2605 in 23S ribosomal RNA

## Reactions
23S rRNA uridine(2605) => 23S rRNA pseudouridine(2605)

## Gene Ontology
Function: binding; catalytic activity; intramolecular transferase activity; isomerase activity; nucleic acid binding; pseudouridine synthase activity; RNA binding
Process: cellular macromolecule metabolic process; macromolecule metabolic process; metabolic process; pseudouridine synthesis; RNA metabolic process; RNA modification

## References
PMID 9097039, PMID 9278503, PMID 7984428, PMID 11720289, PMID 16738553, PMID 2644187